Candidate Homo sapiens genes, from OCR of the figure and alias matching: MST1, LATS1, LATS2

Caption: The upstream activators of MST1/2 are not defined although cell–cell contact probably is an important stimulus. RASSF family proteins could link MST1/2 to extracellular signals facilitating their activation before the proteolytic cleavage. Indeed, most catalytically active MST1/2 in the liver are in a truncated form that lacks the autoregulatory carboxy-terminus. Mst1/2 are required to phosphorylate MOB1. Phospho-MOB1 is likely to facilitate the activation of an intermediary kinase, which phosphorylates YAP. YAP phosphorylation at ser127 allows 14-3-3 binding and cytoplasmic sequestration. Subsequent phosphorylation of YAP-ser127 at ser381 by LATS1/2 followed by phosphorylation at ser384 and ser387 by CK1δε allows ubiquitinylation and degradation. The phosphorylation of YAP at tyr357 promotes nuclear translocation and binding to the oncosuppressor p73. Nuclear migration of not phosphorylated YAP protein is followed by the formation of YAP/TEAD complex that enhances cell proliferation and inhibits apoptosis.
Paper: Post-translational deregulation of YAP1 is genetically controlled in rat liver cancer and determines the fate and stem-like behavior of the human disease. Maria M. Simile, et al. Oncotarget. 2016 Aug 2;7(31):49194-49216. PMC5226501, Figure 1
Pathway figure: Post-translational deregulation of YAP1 is genetically controlled in rat liver cancer and determines the fate and stem-like behavior of the human disease
